Crotoxin
Mus musculus, Comparative Toxicogenomics Database, MeSH D003439

Crotoxin results in increased expression of protein:
- Ckm, Myog, Pax6, Ptgs2, Tnf (PMID 36702313)

Crotoxin analog results in increased expression of protein:
- Alox5, Myod1 (PMID 37116854)

Interactions in context:
- ALOX12 protein promotes the reaction [Crotoxin analog results in increased expression of MYOD1 protein] (PMID 37116854)
- lumiracoxib inhibits the reaction [Crotoxin results in increased expression of CKM protein] (PMID 36702313)
- lumiracoxib promotes the reaction [Crotoxin results in increased expression of MYOG protein] (PMID 36702313)
- lumiracoxib affects the reaction [Crotoxin results in increased expression of PAX6 protein] (PMID 36702313)
- lumiracoxib promotes the reaction [Crotoxin results in increased expression of TNF protein] (PMID 36702313)

Effects on cell and tissue processes:
- baicalein inhibits the reaction [Crotoxin analog results in increased negative regulation of skeletal muscle fiber development], in Muscle, Skeletal (PMID 37116854)
- Crotoxin analog results in increased negative regulation of skeletal muscle fiber development, in Muscle, Skeletal (PMID 37116854)
- MK-886 inhibits the reaction [Crotoxin analog results in increased negative regulation of skeletal muscle tissue regeneration], in Muscle, Skeletal (PMID 37116854)
- Crotoxin results in increased positive regulation of collagen fibril organization, in Muscle, Skeletal (PMID 36702313)
- lumiracoxib inhibits the reaction [Crotoxin results in increased positive regulation of collagen fibril organization], in Muscle, Skeletal (PMID 36702313)
- MK-886 inhibits the reaction [Crotoxin analog results in increased positive regulation of inflammatory response], in Muscle, Skeletal (PMID 37116854)
